Analysis of the tricarboxylic acid (TCA) cycle pathway in normal and abnormal embryos 18 DAP in the cross C
Erratum to: Chromosome doubling to overcome the chrysanthemum cross barrier based on insight from transcriptomic and proteomic analyses. Fengjiao Zhang, et al. BMC Genomics. 2016;17(1):714. PMC5013638, F4

Analysis of the tricarboxylic acid (TCA) cycle pathway in normal and abnormal embryos 18 DAP in the cross C. morifolium × tetraploid C. nankingense. The map displays selected steps from the KEGG pathway ko00020 ‘Citrate cycle (TCA cycle)’. Yellow indicates higher relative levels and blue indicates lower levels in AE18. Enzymes are given as EC numbers: 1.2.4.1, pyruvate dehydrogenase; 1.8.1.4, dihydrolipoamide dehydrogenase; 2.3.1.12, dihydrolipoamide acetyltransferase; 2.3.3.1, citrate synthase; 1.3.5.1, succinate dehydrogenase; and 1.1.1.37, malate dehydrogenase
